# UTM-SGCE-DAG1-CAV1-NOS3 complex

Organism: Homo sapiens
Source: CORUM
Purification: coimmunoprecipitation
Reference: PMID 17127434

The authors propose that this utrophin associated protein complex (UAPC) in human umbilical vein endothelial cells (HUVECs) may play an important role in the regulation of vascular tone.

Subunits (5):
- CAV1 (caveolin 1): Caveolin-1
- DAG1 (dystroglycan 1): Dystroglycan 1
- NOS3 (nitric oxide synthase 3): Nitric oxide synthase 3
- SGCE (sarcoglycan epsilon): Epsilon-sarcoglycan
- UTRN (utrophin): Utrophin

Functions: enzyme regulator activity; regulation of catalytic activity; establishment of endothelial barrier
